Regulon: PflR regulon
Species: Streptococcus pneumoniae TIGR4
Database: RegPrecise 3
Biological process: Formate metabolism
Regulator family: DeoR
Regulator locus tag: SP_0246
Regulog: PflR - Streptococcaceae
Regulator type: Transcription factor
Regulation mode: repressor
Size: 6 genes in 3 operons
Method: comparative genomics reconstruction; positions are relative to the first gene's start codon

Regulated operons:
Operon pflA
  Site: TCGTAATTGTTTTTCTTTCGT at -60 (score 5.2)
  pflA (SP_0245): Pyruvate formate-lyase activating enzyme (EC 1.97.1.4)
Operon pflR-SPy2053
  Site: ACGAAAGAAAAACAATTACGA at -82 (score 5.9)
  pflR (SP_0246): Pyruvate-formate lyase operon transcriptional regulator, DeoR family
  SPy2053 (SP_0247): Predicted transcriptional regulator, DeoR family
Operon pflB-tal-gldA
  Site: AAGAAATAAAAATATTTTCGA at -37 (score 5.7)
  pflB (SP_0251): Pyruvate formate-lyase (EC 2.3.1.54)
  tal (SP_0252): transaldolase family protein
  gldA (SP_0253): Glycerol dehydrogenase (EC 1.1.1.6)
